Ligand: BMP4
Organism: Homo sapiens
Protein name: Bone morphogenetic protein 4

Receptors in cell-cell communication lists:
- BMPR1A (Bone morphogenetic protein receptor type-1A): listed by Baccin 2019 (via LIANA), CellCall (via LIANA), CellTalkDB, ConnectomeDB2025, EMBRACE (via LIANA), Guide to Pharmacology (via LIANA), LRdb, NicheNet v1, NicheNet v2, OmniPath ligrecextra, Pavlicev 2017, Qiao 2014, Ramilowski 2015, Raredon 2019, connectomeDB2020, iTALK; secreted ligand; literature supported; stimulation; BMP; PMID 8006002, 15621726, 11241215, 8702914, 7644468, 28126904, 21054789, 26330344, 16189514, 20860622
- BMPR1B (Bone morphogenetic protein receptor type-1B): listed by Baccin 2019 (via LIANA), CellCall (via LIANA), CellTalkDB, ConnectomeDB2025, EMBRACE (via LIANA), Guide to Pharmacology (via LIANA), LRdb, NicheNet v1, NicheNet v2, OmniPath ligrecextra, Pavlicev 2017, Qiao 2014, Ramilowski 2015, Raredon 2019, connectomeDB2020, iTALK; secreted ligand; inferred from the human pair; literature supported; stimulation; BMP; PMID 8006002, 15621726, 11282024, 8702914, 7811286
- BMPR2 (Bone morphogenetic protein receptor type-2): listed by Baccin 2019 (via LIANA), CellCall (via LIANA), CellTalkDB, ConnectomeDB2025, EMBRACE (via LIANA), Guide to Pharmacology (via LIANA), LRdb, NicheNet v1, NicheNet v2, OmniPath ligrecextra, Pavlicev 2017, Qiao 2014, Ramilowski 2015, Raredon 2019, connectomeDB2020, iTALK; secreted ligand; literature supported; stimulation; BMP; PMID 7673243, 15621726, 7644468, 8702914, 28126904, 12045205, 21071413, 8006002, 16446785, 23331499
- ACVR1 (Activin receptor type-1): listed by Baccin 2019 (via LIANA), ConnectomeDB2025, EMBRACE (via LIANA), Guide to Pharmacology (via LIANA), NicheNet v1, NicheNet v2, OmniPath ligrecextra, Pavlicev 2017, Ramilowski 2015, iTALK; putative; stimulation; PMID 21102460, 20959140
- ACVR2A (Activin receptor type-2A): listed by Baccin 2019 (via LIANA), ConnectomeDB2025, EMBRACE (via LIANA), Guide to Pharmacology (via LIANA), NicheNet v1, NicheNet v2, OmniPath ligrecextra, Pavlicev 2017, Ramilowski 2015, iTALK; putative; stimulation; PMID 28126904, 20959140
- BMPR1A+BMPR2: listed by CellChatDB (via LIANA), CellChatDB v2, CellPhoneDB (via LIANA), CellPhoneDB v5, Cellinker (via LIANA), ICELLNET (via LIANA), ICELLNET v2, LIANA consensus, OmniPath ligrecextra; BMP signalling; secreted signaling; KEGG: hsa04350; Signaling by BMP; ligand-receptor; Cytokine: TGF; stimulation; PMID 26893264, 22710174, 18436533, 8006002, 7644468, 27252362, 11241215, 8702914
- BMPR1B+BMPR2: listed by CellChatDB (via LIANA), CellChatDB v2, CellPhoneDB (via LIANA), CellPhoneDB v5, Cellinker (via LIANA), ICELLNET (via LIANA), ICELLNET v2, LIANA consensus, OmniPath ligrecextra; BMP signalling; secreted signaling; KEGG: hsa04350; Signaling by BMP; ligand-receptor; Cytokine: TGF; stimulation; PMID 26893264, 22710174, 18436533, 8006002, 7644468, 27252362, 11282024, 7673243, 7811286, 8702914
- ACVR2B (Activin receptor type-2B): listed by EMBRACE (via LIANA), Guide to Pharmacology (via LIANA), NicheNet v1, NicheNet v2, OmniPath ligrecextra, Pavlicev 2017, Ramilowski 2015, iTALK; putative; stimulation
- ACVR2A+BMPR1B: listed by CellChatDB (via LIANA), CellPhoneDB (via LIANA), Cellinker (via LIANA), ICELLNET (via LIANA), LIANA consensus, OmniPath ligrecextra; stimulation; PMID 18436533, 27252362, 26893264
- ACVR2B+BMPR1B: listed by CellChatDB (via LIANA), CellPhoneDB (via LIANA), Cellinker (via LIANA), ICELLNET (via LIANA), LIANA consensus, OmniPath ligrecextra; stimulation; PMID 18436533, 27252362, 26893264
- ACVR2A+BMPR1A: listed by CellChatDB (via LIANA), CellPhoneDB (via LIANA), ICELLNET (via LIANA), LIANA consensus, OmniPath ligrecextra; stimulation; PMID 18436533, 26893264
- ACVR2B+BMPR1A: listed by CellChatDB (via LIANA), CellPhoneDB (via LIANA), ICELLNET (via LIANA), LIANA consensus, OmniPath ligrecextra; stimulation; PMID 18436533, 26893264
- HJV (Hemojuvelin): listed by CellTalkDB, ConnectomeDB2025, EMBRACE (via LIANA), LIANA consensus, OmniPath ligrecextra; PMID 18326817, 23029472
- BMPR1A+ACVR2A: listed by CellChatDB v2, CellPhoneDB v5, ICELLNET v2; BMP signalling; secreted signaling; KEGG: hsa04350; Signaling by BMP; ligand-receptor; Cytokine: TGF; PMID 26893264, 22710174, 18436533
- BMPR1A+ACVR2B: listed by CellChatDB v2, CellPhoneDB v5, ICELLNET v2; BMP signalling; secreted signaling; KEGG: hsa04350; Signaling by BMP; ligand-receptor; Cytokine: TGF; PMID 26893264, 22710174, 18436533
- BMPR1B+ACVR2A: listed by CellChatDB v2, CellPhoneDB v5, ICELLNET v2; BMP signalling; secreted signaling; KEGG: hsa04350; Signaling by BMP; ligand-receptor; Cytokine: TGF; PMID 26893264, 22710174, 18436533
- BMPR1B+ACVR2B: listed by CellChatDB v2, CellPhoneDB v5, ICELLNET v2; BMP signalling; secreted signaling; KEGG: hsa04350; Signaling by BMP; ligand-receptor; Cytokine: TGF; PMID 26893264, 22710174, 18436533
- GREM2 (Gremlin-2): listed by Cellinker (via LIANA), LIANA consensus, NicheNet v2
- HFE2: listed by LRdb, Ramilowski 2015, iTALK; putative
- RGMB (Repulsive guidance molecule B): listed by ConnectomeDB2025, LIANA consensus, connectomeDB2020; secreted ligand; PMID 15671031, 23029472
- ACVRL1 (Activin receptor type-1-like): listed by Guide to Pharmacology (via LIANA), OmniPath ligrecextra; stimulation
- CFC1 (Cryptic protein): listed by LIANA consensus, connectomeDB2020; secreted ligand; PMID 28126904
- LRP6 (Low-density lipoprotein receptor-related protein 6): listed by CellTalkDB, LIANA consensus; PMID 19553665
- CDCP1 (CUB domain-containing protein 1): listed by ConnectomeDB2025; PMID 31302030
- FGFR1 (Fibroblast growth factor receptor 1): listed by NicheNet v1; predicted
- FGFR2 (Fibroblast growth factor receptor 2): listed by NicheNet v1; predicted
- FGFR3 (Fibroblast growth factor receptor 3): listed by NicheNet v1; predicted
- FGFR4 (Fibroblast growth factor receptor 4): listed by NicheNet v1; predicted
- MUSK (Muscle, skeletal receptor tyrosine-protein kinase): listed by ConnectomeDB2025; inferred from the human pair; PMID 27601729
- NOTCH1 (Neurogenic locus notch homolog protein 1): listed by NicheNet v1; predicted
- RGMA (Repulsive guidance molecule A): listed by ConnectomeDB2025; PMID 23029472
- TSKU (Tsukushi): listed by NicheNet v1; predicted
- ZFYVE9 (Zinc finger FYVE domain-containing protein 9): listed by Qiao 2014